GRB2-associated and regulator of MAPK protein 1 (gene GAREM1, UniProt Q9H706, HMDBP13417); also called GRB2-associated and regulator of MAPK1

Organism: Homo sapiens
Specific function: Acts as an adapter protein that plays a role in intracellular signaling cascades triggered either by the cell surface activated epidermal growth factor receptor and/or cytoplasmic protein tyrosine kinases. Promotes activation of the MAPK/ERK signaling pathway. Plays a role in the regulation of cell proliferation.
Domains: CABIT (PF12736)

Associated metabolites
Epidermal growth factor

Gene Ontology
Biological process: positive regulation of cell proliferation; epidermal growth factor receptor signaling pathway; positive regulation of cell division; positive regulation of ERK1 and ERK2 cascade; cellular response to epidermal growth factor stimulus
Cellular component: plasma membrane
Molecular function: proline-rich region binding

References
PMID 14702039, PMID 15489334, PMID 17974005, PMID 23186163, PMID 19509291